Reaction: glutathione disulfide + (5S)-hydroxy-(6E,8Z,11Z,14Z)-eicosatetraenoate + H2O = 2 glutathione + (5S)-hydroperoxy-(6E,8Z,11Z,14Z)-eicosatetraenoate
Mass and charge balanced.
Compounds:
- glutathione disulfide (MNXM1371191; chebi:58297), C20H30N6O12S2, charge -2, SMILES [NH3+][C@@H](CCC(=O)N[C@@H](CSSC[C@H](NC(=O)CC[C@H]([NH3+])C(=O)[O-])C(=O)NCC(=O)[O-])C(=O)NCC(=O)[O-])C(=O)[O-]
- (5S)-hydroxy-(6E,8Z,11Z,14Z)-eicosatetraenoate (MNXM739655; chebi:90632), C20H31O3, charge -1, SMILES CCCCC/C=C\C/C=C\C/C=C\C=C\[C@@H](O)CCCC(=O)[O-]
- H2O (WATER; mnx:WATER), H2O, charge 0, SMILES [H]O[H]
- glutathione (MNXM490899; chebi:57925), C10H16N3O6S, charge -1, SMILES [NH3+][C@@H](CCC(=O)N[C@@H](CS)C(=O)NCC(=O)[O-])C(=O)[O-]
- (5S)-hydroperoxy-(6E,8Z,11Z,14Z)-eicosatetraenoate (MNXM730648; chebi:57450), C20H31O4, charge -1, SMILES CCCCC/C=C\C/C=C\C/C=C\C=C\[C@H](CCCC(=O)[O-])OO

The same reaction in each source database:
- BiGG: Oxidized glutathione + H2O H2O + 5(S)-HETE = 2 Reduced glutathione + 5-Hydroperoxy-6-trans-8,11,14-cis-eicosatetraenoate
- KEGG: 2 Glutathione + 5(S)-HPETE <=> Glutathione disulfide + 5(S)-HETE + H2O
- MetaCyc: (5S)-HpETE + 2 glutathione => 5(S)-HETE + H2O + glutathione disulfide
- Rhea: (5S)-hydroperoxy-(6E,8Z,11Z,14Z)-eicosatetraenoate + 2 glutathione = (5S)-hydroxy-(6E,8Z,11Z,14Z)-eicosatetraenoate + glutathione disulfide + H2O
- SABIO-RK: 2 Reduced glutathione + 5-Hydroperoxy-6-trans-8,11,14-cis-eicosatetraenoate = H2O + Oxidized glutathione + 5-Hydroxyeicosatetraenoate
- ModelSEED: 2 GSH + 5(S)-HPETE = H2O + Oxidized glutathione + 5-HETE

Names: Glutathione Peroxidase; glutathione: 5-HPETE oxidoreductase; Glutathione: 5-HPETE oxidoreductase; R07034; phospholipid-hydroperoxide glutathione peroxidase; glutathione peroxidase
EC numbers: 1.11.1.12 (phospholipid-hydroperoxide glutathione peroxidase); 1.11.1.9 (glutathione peroxidase)
Source identifiers: BiGG HMR_0960, BiGG HMR_0963, KEGG R07034, MetaCyc RXN-20570, Rhea 48620, SABIO-RK 7538, ModelSEED rxn04840
MetaNetX MNXR142118
